D-methylmalonyl-CoA (cpd00519) in ModelSEED biochemistry

formula C25H35N7O19P3S, charge -5, mass 863.0; SMILES C[C@@H](C(=O)[O-])C(=O)SCCNC(=O)CCNC(=O)[C@H](O)C(C)(C)COP(=O)([O-])OP(=O)([O-])OC[C@H]1O[C@@H](n2cnc3c(N)ncnc32)[C@H](O)[C@@H]1OP(=O)([O-])[O-]; InChIKey MZFOKIKEPGUZEN-IBNUZSNCSA-I

Synonyms: (2S)-Methylmalonyl-CoA; (2S)-methyl-malonyl-CoA; (S)-2-Methyl-3-oxopropionyl-CoA; (S)-3-Oxo-2-methylpropanoyl-CoA; (S)-Methylmalonyl-CoA; (S)-Methylmalonyl-coenzyme A; (S)-methylmalonyl-CoA; CH3-malonyl-CoA

KEGG C00683; MetaCyc D-METHYL-MALONYL-COA; ChEBI 57327; BiGG mmcoa__S

Formed in:
- ATP + Propionyl-CoA + H2CO3 <=> ADP + Phosphate + H+ + D-methylmalonyl-CoA (rxn01355, EC 6.4.1.3)
- L-methylmalonyl-CoA <=> D-methylmalonyl-CoA (rxn01996, EC 5.1.99.1)
Consumed in:
- H+ + D-methylmalonyl-CoA => CO2 + Propionyl-CoA (rxn00672, EC 4.1.1.41, 4.1.1.94)
- Pyruvate + D-methylmalonyl-CoA <=> Oxaloacetate + Propionyl-CoA (rxn00678, EC 2.1.3.1)
- H2O + D-methylmalonyl-CoA => CoA + H+ + Methylmalonate (rxn01995, EC 3.1.2.17)
- 10 NADPH + 15 H+ + 4 Malonyl-CoA + D-methylmalonyl-CoA + octanoate <=> 5 H2O + 10 NADP + 5 CoA + 5 CO2 + 10-methylstearic acid (rxn10682)
- 2 NADPH + 3 H+ + Palmitate + D-methylmalonyl-CoA <=> H2O + 2 NADP + CoA + CO2 + methyl octadecanoate (rxn10683)
- 2 NADPH + 3 H+ + D-methylmalonyl-CoA + ocdca <=> H2O + 2 NADP + CoA + CO2 + methyl arachidic acid (rxn10689)
- 2 NADPH + 3 H+ + D-methylmalonyl-CoA + penta-methyl hexacosanoate <=> H2O + 2 NADP + CoA + CO2 + hexa-methyl octacosanoate (rxn10702)
- 2 NADPH + 3 H+ + D-methylmalonyl-CoA + Arachidic acid <=> H2O + 2 NADP + CoA + CO2 + methyl behenic acid (rxn10705)
- 10 NADPH + 14 H+ + 2 Malonyl-CoA + 2 D-methylmalonyl-CoA + phenol palmitic acid ACP <=> 5 H2O + 10 NADP + 4 CoA + 2 CO2 + phenolic phthiocerol precursor bound ACP (rxn10708)
- 2 NADPH + 3 H+ + D-methylmalonyl-CoA + di-methyl behenic acid <=> H2O + 2 NADP + CoA + CO2 + tri-methyl lignoceric acid (rxn10712)
- 2 NADPH + 3 H+ + D-methylmalonyl-CoA + dimethyl lignoceric acid <=> H2O + 2 NADP + CoA + CO2 + tri-methyl hexacosanoate (rxn10715)
- 2 NADPH + 3 H+ + D-methylmalonyl-CoA + tri-methyl lignoceric acid <=> H2O + 2 NADP + CoA + CO2 + penta-methyl hexacosanoate (rxn10717)
- 2 NADPH + 3 H+ + D-methylmalonyl-CoA + methyl arachidic acid <=> H2O + 2 NADP + CoA + CO2 + di-methyl behenic acid (rxn10722)
- 10 NADPH + 14 H+ + 2 Malonyl-CoA + 2 D-methylmalonyl-CoA + eicosanoyl-ACP <=> 5 H2O + 10 NADP + 4 CoA + 2 CO2 + phthiocerol precursor bound ACP (rxn10723)
- 2 NADPH + 3 H+ + D-methylmalonyl-CoA + methyl behenic acid <=> H2O + 2 NADP + CoA + CO2 + dimethyl lignoceric acid (rxn10725)
- 2 NADPH + 3 H+ + D-methylmalonyl-CoA + hepta-methyl triacontanoic acid (C30:0, plus 7 methyl branches) <=> H2O + 2 NADP + CoA + CO2 + octa-methyl dotriacontanoic acid (C32:0 with 7 methyl branches) (rxn10728)
- 2 NADPH + 3 H+ + D-methylmalonyl-CoA + hexa-methyl triacontanoic acid (C30:0, plus 6 methyl branches) <=> H2O + 2 NADP + CoA + CO2 + hepta-methyl dotriacontanoic acid (7 methyl branches) (rxn10731)
- 2 NADPH + 3 H+ + D-methylmalonyl-CoA + penta-methyl octacosanoate <=> H2O + 2 NADP + CoA + CO2 + hexa-methyl triacontanoic acid (C30:0, plus 6 methyl branches) (rxn10733)
- 2 NADPH + 3 H+ + D-methylmalonyl-CoA + methyl octadecanoate <=> H2O + 2 NADP + CoA + CO2 + di-methyl arachic acid (rxn10735)
- 2 NADPH + 3 H+ + D-methylmalonyl-CoA + tri-methyl hexacosanoate <=> H2O + 2 NADP + CoA + CO2 + tetra-methyl octacosanoate (rxn10738)
- 2 NADPH + 3 H+ + D-methylmalonyl-CoA + tri-methyl lignoceric acid <=> H2O + 2 NADP + CoA + CO2 + tetra-methyl hexacosanoate (rxn10739)
- 2 NADPH + 3 H+ + D-methylmalonyl-CoA + hexa-methyl octacosanoate <=> H2O + 2 NADP + CoA + CO2 + hepta-methyl triacontanoic acid (C30:0, plus 7 methyl branches) (rxn10746)
- 2 NADPH + 3 H+ + D-methylmalonyl-CoA + hepta-methyl dotriacontanoic acid (7 methyl branches) <=> H2O + 2 NADP + CoA + CO2 + octa-methyl tetracontatricosanoic acid (C34:0, 8 methyl-branched carbons) (rxn10750)
- 2 NADPH + 3 H+ + D-methylmalonyl-CoA + di-methyl arachic acid <=> H2O + 2 NADP + CoA + CO2 + tri-methyl behenic acid (rxn10754)
- 2 NADPH + 3 H+ + D-methylmalonyl-CoA + tetra-methyl hexacosanoate <=> H2O + 2 NADP + CoA + CO2 + penta-methyl octacosanoate (rxn10755)
- 2 NADPH + 3 H+ + D-methylmalonyl-CoA + tri-methyl behenic acid <=> H2O + 2 NADP + CoA + CO2 + tri-methyl lignoceric acid (rxn10766)
- 2 NADPH + 3 H+ + D-methylmalonyl-CoA + tri-methyl behenic acid <=> H2O + 2 NADP + CoA + CO2 + tetra-methyl-lignoceric-acid (rxn13473)
- 2 NADPH + 3 H+ + D-methylmalonyl-CoA + tetra-methyl-lignoceric-acid <=> H2O + 2 NADP + CoA + CO2 + penta-methyl hexacosanoate (rxn13474)
- 2 NADPH + 3 H+ + D-methylmalonyl-CoA + di-methyl behenic acid <=> H2O + 2 NADP + CoA + CO2 + tri-methyl-lignoceric-acid-TB (rxn13475)
- 2 NADPH + 3 H+ + D-methylmalonyl-CoA + tri-methyl-lignoceric-acid-TB <=> H2O + 2 NADP + CoA + CO2 + tetra-methyl hexacosanoate (rxn13476)
- 6 NADPH + 12 H+ + Propionyl-CoA + 6 D-methylmalonyl-CoA => H2O + 6 NADP + 7 CoA + 6 CO2 + 6-Deoxyerythronolide B (rxn14350, EC 2.3.1.94)
- 6 NADPH + Acetyl-CoA + 12 H+ + 6 D-methylmalonyl-CoA => H2O + 6 NADP + 7 CoA + 6 CO2 + 8,8a-Deoxyoleandolide (rxn23244, EC 2.3.1.-)
- NADPH + 4 H+ + Malonyl-CoA + 2 D-methylmalonyl-CoA + Amino-Hydroxybenzoyl-Acps <=> NADP + 3 CoA + 3 CO2 + Rifamycin-Tetraketide-Acps (rxn25687)
- 4 NADPH + 14 H+ + Malonyl-CoA + 5 D-methylmalonyl-CoA + Rifamycin-Cyc-Pentaketide-Acps <=> 2 H2O + 4 NADP + 6 CoA + 6 CO2 + Rifamycin-Undecaketide-Acps (rxn25696)
- 8 NADPH + 12 H+ + 4 D-methylmalonyl-CoA + Long-Chain-Acyl-ACPs <=> 4 H2O + 8 NADP + 4 CoA + 4 CO2 + Tetramethylated-mycocerosyl-MAS (rxn41034, EC 2.3.1.111)
- 2 NADPH + 3 H+ + D-methylmalonyl-CoA + Long-Chain-Acyl-ACPs <=> H2O + 2 NADP + CoA + CO2 + mycocerosyl-MAS (rxn42060)
- 8 NADPH + 12 H+ + 4 D-methylmalonyl-CoA + Arachidoyl-ACPs <=> 4 H2O + 8 NADP + 4 CoA + 4 CO2 + C32-mycocerosyl-MAS (rxn43489)
- 6 NADPH + 9 H+ + 3 D-methylmalonyl-CoA + Icosanoyl-CoA + ACP <=> 3 H2O + 6 NADP + 4 CoA + 3 CO2 (rxn43508, EC 2.3.1.252)
- 15 NADPH + 23 H+ + 8 D-methylmalonyl-CoA + Palmitoyl-ACP <=> 7 H2O + 15 NADP + 8 CoA + 8 CO2 + C40-hydroxyphthioceranyl-PKS2 (rxn43705, EC 2.3.1.ct)
- 13 NADPH + 20 H+ + 7 D-methylmalonyl-CoA + Palmitoyl-ACP <=> 6 H2O + 13 NADP + 7 CoA + 7 CO2 + C37-hydroxyphthioceranyl-PKS2 (rxn43893)
- 6 NADPH + 9 H+ + 3 D-methylmalonyl-CoA + Long-Chain-Acyl-ACPs <=> 3 H2O + 6 NADP + 3 CoA + 3 CO2 + Tri-methylated-mycocerosyl-MAS (rxn44348)
- 8 NADPH + 12 H+ + 4 D-methylmalonyl-CoA + Stearoyl-[acyl-carrier protein] <=> 4 H2O + 8 NADP + 4 CoA + 4 CO2 + C30-mycocerosyl-MAS (rxn44430)
- 6 NADPH + 9 H+ + strcoa + 3 D-methylmalonyl-CoA + ACP <=> 3 H2O + 6 NADP + 4 CoA + 3 CO2 (rxn45246)
- 14 NADPH + 21 H+ + 7 D-methylmalonyl-CoA + Palmitoyl-ACP <=> 7 H2O + 14 NADP + 7 CoA + 7 CO2 + C37-phthioceranyl-PKS2 (rxn45922)
- 6 NADPH + 12 H+ + Malonyl-CoA + 5 D-methylmalonyl-CoA + Rifamycin-Cyc-Pentaketide-Acps <=> 2 H2O + 6 NADP + 6 CoA + 6 CO2 + Rifamycin-Undecaketide-Acps (rxn46773)
- 6 NADPH + 6 H+ + 3 D-methylmalonyl-CoA + ACP + Long-Chain-Acyl-CoAs <=> 3 H2O + 6 NADP + 4 CoA + 3 CO2 (rxn47719)
- NADPH + H+ + D-methylmalonyl-CoA + 16:1-delta9-CoA => NADP + 2 CoA + CO2 + 2-methyl-octadec-2,9-dienoate (rxn48188, EC 2.3.1.M8)
- 16 NADPH + 24 H+ + 8 D-methylmalonyl-CoA + Palmitoyl-ACP <=> 8 H2O + 16 NADP + 8 CoA + 8 CO2 + C40-phthioceranyl-PKS2 (rxn48427)
- H+ [outside] + D-methylmalonyl-CoA [inside] + Na+ [inside] <=> CO2 [inside] + Propionyl-CoA [inside] + Na+ [outside] (rxn49408)
- 5 NADPH + 12 H+ + Malonyl-CoA + 6 D-methylmalonyl-CoA => 2 H2O + 5 NADP + 7 CoA + 7 CO2 + Narbonolide (rxn51613)
- 5 NADPH + 11 H+ + Malonyl-CoA + 5 D-methylmalonyl-CoA => 2 H2O + 5 NADP + 6 CoA + 6 CO2 + 10-Deoxymethynolide (rxn51645)
- 6 NADPH + 9 H+ + 3 D-methylmalonyl-CoA + C26-CoA + holo-[mycolipanoate synthase] <=> 3 H2O + 6 NADP + 4 CoA + 3 CO2 + long-chain mycolipanoyl-[mycolipanoate synthase] (rxn52942)
- 5 NADPH + 10 H+ + 3 Malonyl-CoA + 2 D-methylmalonyl-CoA + icosanoyl-[(phenol)carboxyphthiodiolenone synthase] <=> 2 H2O + 5 NADP + 5 CoA + 5 CO2 + C32-carboxyphthiodiolenone-[(phenol)carboxyphthiodiolenone synthase] (rxn54349)
- 5 NADPH + 10 H+ + 3 Malonyl-CoA + 2 D-methylmalonyl-CoA + docosanoyl-[(phenol)carboxyphthiodiolenone synthase] <=> 2 H2O + 5 NADP + 5 CoA + 5 CO2 + C34-carboxyphthiodiolenone-[(phenol)carboxyphthiodiolenone synthase] (rxn54350)
- 5 NADPH + 10 H+ + 3 Malonyl-CoA + 2 D-methylmalonyl-CoA + 17-(4-hydroxyphenyl)heptadecanoyl-[(phenol)carboxyphthiodiolenone synthase] <=> 2 H2O + 5 NADP + 5 CoA + 5 CO2 + C35-(phenol)carboxyphthiodiolenone-[(phenol)carboxyphthiodiolenone synthase] (rxn54351)
- 5 NADPH + 10 H+ + 3 Malonyl-CoA + 2 D-methylmalonyl-CoA + 19-(4-hydroxyphenyl)nonadecanoyl-[(phenol)carboxyphthiodiolenone synthase] <=> 2 H2O + 5 NADP + 5 CoA + 5 CO2 + C37-(phenol)carboxyphthiodiolenone-[(phenol)carboxyphthiodiolenone synthase] (rxn54352)
- 22 NADPH + 32 H+ + 5 Malonyl-CoA + 5 D-methylmalonyl-CoA + C26-CoA <=> 11 H2O + 22 NADP + 10 CoA + 10 CO2 + a mycoketide-CoA (rxn54394)
- 16 NADPH + 24 H+ + 8 D-methylmalonyl-CoA + hexadecanoyl-[(hydroxy)phthioceranic acid synthase] <=> 8 H2O + 16 NADP + 8 CoA + 8 CO2 + C40-phthioceranyl-[(hydroxy)phthioceranic acid synthase] (rxn54572)
- 14 NADPH + 21 H+ + 7 D-methylmalonyl-CoA + hexadecanoyl-[(hydroxy)phthioceranic acid synthase] <=> 7 H2O + 14 NADP + 7 CoA + 7 CO2 + C37-phthioceranyl-[(hydroxy)phthioceranic acid synthase] (rxn54573)
- 4 NADPH + 9 H+ + Malonyl-CoA + 4 D-methylmalonyl-CoA + 4-nitrobenzoyl-CoA => 3 H2O + 4 NADP + 6 CoA + 5 CO2 + demethylluteothin (rxn54575)
- 6 NADPH + 13 H+ + Malonyl-CoA + 6 D-methylmalonyl-CoA + 4-nitrobenzoyl-CoA => 5 H2O + 6 NADP + 8 CoA + 7 CO2 + demethyldeoxyspectinabilin (rxn54578)
- NADP + D-methylmalonyl-CoA <=> NADPH + CO2 + Acrylyl-CoA (rxn54832)
- 6 NADPH + 12 H+ + 2 Malonyl-CoA + 5 D-methylmalonyl-CoA + 7-(5-amino-3,6-dioxocyclohexa-1,4-dien-1-yl)-7-hydroxy-2,6-dimethyl-3,5-dioxoheptanoyl-[chaxamycin PKS] <=> 3 H2O + 6 NADP + 7 CoA + 7 CO2 + an undecaketide-[chaxamycin-PKS] (rxn57378)
- NADPH + 4 H+ + Malonyl-CoA + 2 D-methylmalonyl-CoA + a 3-amino-5-hydroxybenzoyl-[naphthomycin PKS] <=> NADP + 3 CoA + 3 CO2 + a tetraketide-[naphthomycin PKS] (rxn57492)
- 8 NADPH + 17 H+ + 5 Malonyl-CoA + 5 D-methylmalonyl-CoA + a 7-(5-amino-3,6-dioxocyclohexa-1,4-dien-1-yl)-7-hydroxy-2,6-dimethyl-3,5-dioxoheptanoyl-[naphthomycin PKS] <=> 6 H2O + 8 NADP + 10 CoA + 10 CO2 + a tetradecaketide-[naphthomycin-PKS] (rxn57546)
- 6 NADPH + 13 H+ + Malonyl-CoA + 6 D-methylmalonyl-CoA + 7-(5-amino-3,6-dioxocyclohexa-1,4-dien-1-yl)-7-hydroxy-2,6-dimethyl-3,5-dioxoheptanoyl-[rifamycin PKS] <=> 3 H2O + 6 NADP + 7 CoA + 7 CO2 + Rifamycin-Undecaketide-Acps (rxn57550)
- 6 NADPH + 12 H+ + Malonyl-CoA + 6 D-methylmalonyl-CoA + 7-(5-amino-3,6-dioxocyclohexa-1,4-dien-1-yl)-7-hydroxy-2,6-dimethyl-3,5-dioxoheptanoyl-[streptovaricin PKS] <=> 3 H2O + 6 NADP + 7 CoA + 7 CO2 + an undecaketide-[streptovaricin-PKS] (rxn57771)
- NADPH + 4 H+ + Malonyl-CoA + 2 D-methylmalonyl-CoA + 3-amino-5-hydroxybenzoyl-[streptovaricin PKS] <=> NADP + 3 CoA + 3 CO2 + a tetraketide-[streptovaricin PKS] (rxn57829)
- NADPH + 2 H+ + D-methylmalonyl-CoA + 5-hydroxy-heptanoyl-[SpnB polyketide synthase] + a holo [SpnC polyketide synthase] <=> NADP + CoA + CO2 + (2S)-3,7-dihydroxy-2-methylnonanoyl-[SpnC polyketide synthase] + a holo [SpnB polyketide synthase] (rxn58136)
- 9 NADPH + 17 H+ + 6 Malonyl-CoA + 2 D-methylmalonyl-CoA + 3-amino-5-hydroxybenzoyl-[ansatrienin PKS] <=> 5 H2O + 9 NADP + 8 CoA + 8 CO2 + nonaketide-[ansatrienin PKS] (rxn58157)
- NADPH + 4 H+ + Malonyl-CoA + 2 D-methylmalonyl-CoA + 3-amino-5-hydroxybenzoyl-[rifamycin PKS] <=> NADP + 3 CoA + 3 CO2 + Rifamycin-Tetraketide-Acps (rxn58166)
- H+ + D-methylmalonyl-CoA + a holo [SpnA polyketide synthase] <=> CoA + CO2 + propanoyl-[SpnA polyketide synthase] (rxn58192)
- NADPH + 4 H+ + Malonyl-CoA + 2 D-methylmalonyl-CoA + 3-amino-5-hydroxybenzoyl-[chaxamycin PKS] <=> NADP + 3 CoA + 3 CO2 + a tetraketide-[chaxamycin PKS] (rxn58224)
- 6 NADPH + 13 H+ + Malonyl-CoA + 6 D-methylmalonyl-CoA + 4-nitrobenzoyl-CoA + a holo-[spectinabilin polyketide synthase] <=> 5 H2O + 6 NADP + 8 CoA + 7 CO2 + (2Z,4Z,8E,10E,12E,14E)-3,5-dihydroxy-2,4,8,10,12,14-hexamethyl-15-(4-nitrophenyl)pentadeca-2,4,8,10,12,14-hexaenoyl-[spectinabilin polyketide synthase] (rxn60082)